CTPS2: innate immunity interactions
Curated in InnateDB. Organism: Homo sapiens.

- RNF2 interacts with CTPS2 (physical association). anti bait coimmunoprecipitation, epithelial cell, prostate gland, PMID 24457600; affinity chromatography technology, PMID 24457600